Reaction catalysed:
- a beta-D-galactoside + CMP-N-acetyl-beta-neuraminate = an N-acetyl-alpha-neuraminyl-(2->6)-beta-D-galactosyl derivative + CMP + H(+)
Rhea reactions: N-acetyllactosamine + CMP-N-acetyl-beta-neuraminate = N-acetyl-alpha-neuraminyl-(2->6)-beta-D-galactosyl-(1->4)-N-acetyl-beta-D-glucosamine + CMP + H(+) (RHEA:11836); a beta-D-Gal-(1->4)-beta-D-Glc-(1<->1)-Cer(d18:1(4E)) + CMP-N-acetyl-beta-neuraminate = N-acetyl-alpha-neuraminyl-(2->6)-beta-D-galactosyl-(1->4)-beta-D-glucosyl-(1<->1)-ceramide + CMP + H(+) (RHEA:21552); a beta-D-galactoside + CMP-N-acetyl-beta-neuraminate = an N-acetyl-alpha-neuraminyl-(2->6)-beta-D-galactosyl derivative + CMP + H(+) (RHEA:52104)
Pathways recorded on its proteins:
- Protein modification; protein glycosylation (4)
- Glycan metabolism (1)

Swiss-Prot proteins (15 in 11 organisms):
- Bos taurus (Bovine): ST6GAL2 (A5D7T4)
- Danio rerio (Zebrafish) (Brachydanio rerio): st6gal2 (Q701R2)
- Gallus gallus (Chicken): ST6GAL1 (Q92182), ST6GAL2 (Q701R0)
- Homo sapiens (Human): ST6GAL1 (P15907), ST6GAL2 (Q96JF0)
- Mus musculus (Mouse): St6gal1 (Q64685), St6gal2 (Q76K27)
- Oryzias latipes (Japanese rice fish) (Japanese killifish): st6gal2 (Q5K027)
- Pan troglodytes (Chimpanzee): ST6GAL2 (Q701R4)
- Photobacterium damselae: bst (O66375)
- Rattus norvegicus (Rat): St6gal1 (P13721), St6gal2 (Q701R3)
- Takifugu rubripes (Japanese pufferfish) (Fugu rubripes): st6gal2 (Q5QQ37)
- Xenopus tropicalis (Western clawed frog) (Silurana tropicalis): st6gal2 (Q701R1)

This is EC 2.4.3.1, beta-galactoside alpha-(2,6)-sialyltransferase.
Other names: beta-galactosamide alpha-2,6-sialyltransferase; beta-galactoside alpha-2,6-sialyltransferase; CMP-N-acetylneuraminate-beta-galactosamide-alpha-2,6-sialyltransferase; lactosylceramide alpha-2,6-N-sialyltransferase
Class: Transferases (EC 2.-.-.-) > Glycosyltransferases (EC 2.4.-.-) > Sialyltransferases (EC 2.4.3.-)
Comments:
- The enzyme acts on the terminal non-reducing beta-D-galactosyl residue of the oligosaccharide moiety of glycoproteins and glycolipids.
- Formerly EC 2.4.99.1.
